Signed pathway graph from BioCarta. Organism: Homo sapiens.

CDKs/Cyclin B1/2 activates or gives rise to (+) CDKs/Cyclin B1/2
CDKs/Cyclin B1/2 promotes (+) mitosis (process); degradation (process)
CDKs/Cyclin B1/2/14-3-3-sigma/ubiquitin promotes (+) degradation (process); protein ubiquitination (process)
SMURF1 promotes (+) protein ubiquitination (process)
TP53 activates transcription of (+) SFN
CDKs/Cyclin B1/2/14-3-3-sigma is a complex of SFN, CDKs/Cyclin B1/2
CDKs/Cyclin B1/2/14-3-3-sigma promotes (+) protein ubiquitination (process)
Estrogen/ER alpha is a complex of ESR1, estrogen
Estrogen/ER alpha activates or gives rise to (+) Estrogen/ER alpha
Estrogen/ER alpha activates transcription of (+) TRIM25
TRIM25 promotes (+) protein ubiquitination (process)

Genes (5): ESR1, SFN, SMURF1, TP53, TRIM25

Pathway: estrogen responsive protein efp controls cell cycle and breast tumors growth